One subsystem of iECH74115_1262, a genome-scale metabolic model of Escherichia coli O157:H7 str. EC4115: 271 reactions and 6 genes (part 1 of 2).

1. (R)-Propane-1,2-diol transport via diffusion (extracellular to periplasm)
   (R)-Propane-1,2-diol [extracellular space] ⇌ (R)-Propane-1,2-diol [periplasm]
   Genes: phoE [ECH74115_0286] or ompF [ECH74115_1090] or ompC [ECH74115_3353]

2. (S)-Propane-1,2-diol transport via diffusion (extracellular to periplasm)
   (S)-Propane-1,2-diol [extracellular space] ⇌ (S)-Propane-1,2-diol [periplasm]
   Genes: phoE [ECH74115_0286] or ompF [ECH74115_1090] or ompC [ECH74115_3353]

3. 23cAMP transport via diffusion (extracellular to periplasm)
   2',3'-Cyclic AMP [extracellular space] ⇌ 2',3'-Cyclic AMP [periplasm]
   Genes: phoE [ECH74115_0286] or ompF [ECH74115_1090] or ompC [ECH74115_3353]

4. 23cCMP transport via diffusion (extracellular to periplasm)
   2',3'-Cyclic CMP [extracellular space] ⇌ 2',3'-Cyclic CMP [periplasm]
   Genes: phoE [ECH74115_0286] or ompF [ECH74115_1090] or ompC [ECH74115_3353]

5. 23cGMP transport via diffusion (extracellular to periplasm)
   2',3'-Cyclic GMP [extracellular space] ⇌ 2',3'-Cyclic GMP [periplasm]
   Genes: phoE [ECH74115_0286] or ompF [ECH74115_1090] or ompC [ECH74115_3353]

6. 23cUMP transport via diffusion (extracellular to periplasm)
   2',3'-Cyclic UMP [extracellular space] ⇌ 2',3'-Cyclic UMP [periplasm]
   Genes: phoE [ECH74115_0286] or ompF [ECH74115_1090] or ompC [ECH74115_3353]

7. 2,3-diaminopropionate transport via diffusion
   2,3-diaminopropionate [extracellular space] ⇌ 2,3-diaminopropionate [periplasm]
   Genes: phoE [ECH74115_0286] or ompF [ECH74115_1090] or ompC [ECH74115_3353]

8. Meso-2,6-Diaminoheptanedioate transport via diffusion (extracellular to periplasm)
   Meso-2,6-Diaminoheptanedioate [extracellular space] ⇌ Meso-2,6-Diaminoheptanedioate [periplasm]
   Genes: phoE [ECH74115_0286] or ompF [ECH74115_1090] or ompC [ECH74115_3353]

9. Dihydroxyphenylacetaldehyde transport via diffusion (extracellular to periplasm)
   3,4-Dihydroxyphenylacetaldehyde [extracellular space] ⇌ 3,4-Dihydroxyphenylacetaldehyde [periplasm]
   Genes: phoE [ECH74115_0286] or ompF [ECH74115_1090] or ompC [ECH74115_3353]

10. 3AMP transport via diffusion (extracellular to periplasm)
   3 AMP [extracellular space] ⇌ 3 AMP [periplasm]
   Genes: phoE [ECH74115_0286] or ompF [ECH74115_1090] or ompC [ECH74115_3353]

11. 3CMP transport via diffusion (extracellular to periplasm)
   3 CMP [extracellular space] ⇌ 3 CMP [periplasm]
   Genes: phoE [ECH74115_0286] or ompF [ECH74115_1090] or ompC [ECH74115_3353]

12. 3GMP transport via diffusion (extracellular to periplasm)
   Guanosine 3 phosphate [extracellular space] ⇌ Guanosine 3 phosphate [periplasm]
   Genes: ompF [ECH74115_1090] or ompC [ECH74115_3353] or phoE [ECH74115_0286]

13. 4-hydroxyphenylacetaldehyde transport via diffusion (extracellular to periplasm)
   4-Hydroxyphenylacetaldehyde [extracellular space] ⇌ 4-Hydroxyphenylacetaldehyde [periplasm]
   Genes: phoE [ECH74115_0286] or ompF [ECH74115_1090] or ompC [ECH74115_3353]

14. LalaDgluMdapDala (pentapeptide) transport via diffusion (extracellular to periplasm)
   L-alanine-D-glutamate-meso-2,6-diaminoheptanedioate-D-alanine [extracellular space] ⇌ L-alanine-D-glutamate-meso-2,6-diaminoheptanedioate-D-alanine [periplasm]
   Genes: phoE [ECH74115_0286] or ompF [ECH74115_1090] or ompC [ECH74115_3353]

15. 5-Dehydro-D-gluconate transport via diffusion (extracellular to periplasm)
   5-Dehydro-D-gluconate [extracellular space] ⇌ 5-Dehydro-D-gluconate [periplasm]
   Genes: phoE [ECH74115_0286] or ompF [ECH74115_1090] or ompC [ECH74115_3353]

16. 5-Methylthio-D-ribose transport via proton diffusion (extracellular to periplasm)
   5-Methylthio-D-ribose [extracellular space] ⇌ 5-Methylthio-D-ribose [periplasm]
   Genes: ompF [ECH74115_1090] or ompC [ECH74115_3353] or phoE [ECH74115_0286]

17. 3-hydroxypropionate transport via diffusion (extracellular to periplasm)
   3-Hydroxypropanoate [extracellular space] ⇌ 3-Hydroxypropanoate [periplasm]
   Genes: ompF [ECH74115_1090] or ompC [ECH74115_3353] or phoE [ECH74115_0286]

18. 4-aminobutyrate transport via diffusion (extracellular to periplasm)
   4-Aminobutanoate [extracellular space] ⇌ 4-Aminobutanoate [periplasm]
   Genes: phoE [ECH74115_0286] or ompF [ECH74115_1090] or ompC [ECH74115_3353]

19. Acetoacetate transport via diffusion (extracellular to periplasm)
   Acetoacetate [extracellular space] ⇌ Acetoacetate [periplasm]
   Genes: phoE [ECH74115_0286] or ompF [ECH74115_1090] or ompC [ECH74115_3353]

20. Acetaldehyde transport via diffusion (extracellular to periplasm)
   Acetaldehyde [extracellular space] ⇌ Acetaldehyde [periplasm]
   Genes: phoE [ECH74115_0286] or ompF [ECH74115_1090] or ompC [ECH74115_3353]

21. LalaDgluMdap (tripeptide) transport via diffusion (extracellular to periplasm)
   L-alanine-D-glutamate-meso-2,6-diaminoheptanedioate [extracellular space] ⇌ L-alanine-D-glutamate-meso-2,6-diaminoheptanedioate [periplasm]
   Genes: phoE [ECH74115_0286] or ompF [ECH74115_1090] or ompC [ECH74115_3353]

22. 3UMP transport via diffusion (extracellular to periplasm)
   3 UMP [extracellular space] ⇌ 3 UMP [periplasm]
   Genes: phoE [ECH74115_0286] or ompF [ECH74115_1090] or ompC [ECH74115_3353]

23. N-acetyl-D-galactosamine 1-phosphate transport via diffusion (extracellular to periplasm)
   N-Acetyl-D-galactosamine 1-phosphate [extracellular space] ⇌ N-Acetyl-D-galactosamine 1-phosphate [periplasm]
   Genes: phoE [ECH74115_0286] or ompF [ECH74115_1090] or ompC [ECH74115_3353]

24. N-Acetyl-D-glucosamine transport via diffusion (extracellular to periplasm)
   N-Acetyl-D-glucosamine [extracellular space] ⇌ N-Acetyl-D-glucosamine [periplasm]
   Genes: phoE [ECH74115_0286] or ompF [ECH74115_1090] or ompC [ECH74115_3353]

25. N-acetyl-D-galactosamine transport via diffusion (extracellular to periplasm)
   N-Acetyl-D-galactosamine [extracellular space] ⇌ N-Acetyl-D-galactosamine [periplasm]
   Genes: phoE [ECH74115_0286] or ompF [ECH74115_1090] or ompC [ECH74115_3353]

26. N-acetyl-D-glucosamine 1-phosphate transport via diffusion (extracellular to periplasm)
   N-Acetyl-D-glucosamine 1-phosphate [extracellular space] ⇌ N-Acetyl-D-glucosamine 1-phosphate [periplasm]
   Genes: phoE [ECH74115_0286] or ompF [ECH74115_1090] or ompC [ECH74115_3353]

27. Adenine transport via diffusion (extracellular to periplasm)
   Adenine [extracellular space] ⇌ Adenine [periplasm]
   Genes: phoE [ECH74115_0286] or ompF [ECH74115_1090] or ompC [ECH74115_3353]

28. N-acetyl-D-mannosamine transport via diffusion (extracellular to periplasm)
   N-Acetyl-D-mannosamine [extracellular space] ⇌ N-Acetyl-D-mannosamine [periplasm]
   Genes: phoE [ECH74115_0286] or ompF [ECH74115_1090] or ompC [ECH74115_3353]

29. N-acetylmuramate transport via diffusion (extracellular to periplasm)
   N-Acetylmuramate [extracellular space] → N-Acetylmuramate [periplasm]
   Genes: phoE [ECH74115_0286] or ompF [ECH74115_1090] or ompC [ECH74115_3353]

30. O-Acetyl-L-serine transport via diffusion (extracellular to periplasm)
   O-Acetyl-L-serine [extracellular space] ⇌ O-Acetyl-L-serine [periplasm]
   Genes: ompC [ECH74115_3353] or phoE [ECH74115_0286] or ompF [ECH74115_1090]

31. Acetate transport via diffusion (extracellular to periplasm)
   Acetate [extracellular space] ⇌ Acetate [periplasm]
   Genes: phoE [ECH74115_0286] or ompF [ECH74115_1090] or ompC [ECH74115_3353]

32. Agmatine transport via diffusion (extracellular to periplasm)
   Agmatine [extracellular space] ⇌ Agmatine [periplasm]
   Genes: phoE [ECH74115_0286] or ompF [ECH74115_1090] or ompC [ECH74115_3353]

33. L-alanine transport via diffusion (extracellular to periplasm)
   L-Alanine [extracellular space] ⇌ L-Alanine [periplasm]
   Genes: phoE [ECH74115_0286] or ompF [ECH74115_1090] or ompC [ECH74115_3353]

34. Alpha-ketoglutarate transport via diffusion (extracellular to periplasm)
   2-Oxoglutarate [extracellular space] ⇌ 2-Oxoglutarate [periplasm]
   Genes: phoE [ECH74115_0286] or ompF [ECH74115_1090] or ompC [ECH74115_3353]

35. D-alanyl-D-alanine (DalaDala) transport via diffusion (extracellular to periplasm)
   D-Alanyl-D-alanine [extracellular space] ⇌ D-Alanyl-D-alanine [periplasm]
   Genes: phoE [ECH74115_0286] or ompF [ECH74115_1090] or ompC [ECH74115_3353]

36. Allantoin transport via diffusion (extracellular to periplasm)
   Allantoin [extracellular space] ⇌ Allantoin [periplasm]
   Genes: phoE [ECH74115_0286] or ompF [ECH74115_1090] or ompC [ECH74115_3353]

37. Allose transport via diffusion (extracellular to periplasm)
   D-Allose [extracellular space] ⇌ D-Allose [periplasm]
   Genes: phoE [ECH74115_0286] or ompF [ECH74115_1090] or ompC [ECH74115_3353]

38. Arbutin transport via diffusion (extracellular to periplasm)
   Arbutin [extracellular space] → Arbutin [periplasm]
   Genes: ompC [ECH74115_3353] or phoE [ECH74115_0286] or ompF [ECH74115_1090]

39. AMP transport via diffusion (extracellular to periplasm)
   AMP [extracellular space] ⇌ AMP [periplasm]
   Genes: ompC [ECH74115_3353] or ompF [ECH74115_1090] or phoE [ECH74115_0286]

40. GlcNAc-anhMurNAc transport via diffusion (extracellular to periplasm)
   N-Acetyl-D-glucosamine(anhydrous)N-Acetylmuramic acid [extracellular space] ⇌ N-Acetyl-D-glucosamine(anhydrous)N-Acetylmuramic acid [periplasm]
   Genes: phoE [ECH74115_0286] or ompF [ECH74115_1090] or ompC [ECH74115_3353]

41. L-arabinose transport via diffusion (extracellular to periplasm)
   L-Arabinose [extracellular space] ⇌ L-Arabinose [periplasm]
   Genes: phoE [ECH74115_0286] or ompF [ECH74115_1090] or ompC [ECH74115_3353]

42. L-arginine transport via diffusion (extracellular to periplasm)
   L-Arginine [extracellular space] ⇌ L-Arginine [periplasm]
   Genes: phoE [ECH74115_0286] or ompF [ECH74115_1090] or ompC [ECH74115_3353]

43. L-ascorbate transport via diffusion (extracellular to periplasm)
   L-Ascorbate [extracellular space] ⇌ L-Ascorbate [periplasm]
   Genes: phoE [ECH74115_0286] or ompF [ECH74115_1090] or ompC [ECH74115_3353]

44. L-asparagine transport via diffusion (extracellular to periplasm)
   L-Asparagine [extracellular space] ⇌ L-Asparagine [periplasm]
   Genes: phoE [ECH74115_0286] or ompF [ECH74115_1090] or ompC [ECH74115_3353]

45. Arsenite transport via diffusion (extracellular to periplasm)
   Arsenite [extracellular space] ⇌ Arsenite [periplasm]
   Genes: phoE [ECH74115_0286] or ompF [ECH74115_1090] or ompC [ECH74115_3353]

46. Chloride (Cl-1) transport via diffusion (extracellular to periplasm)
   Chloride [extracellular space] ⇌ Chloride [periplasm]
   Genes: phoE [ECH74115_0286] or ompF [ECH74115_1090] or ompC [ECH74115_3353]

47. L-aspartate transport via diffusion (extracellular to periplasm)
   L-Aspartate [extracellular space] ⇌ L-Aspartate [periplasm]
   Genes: phoE [ECH74115_0286] or ompF [ECH74115_1090] or ompC [ECH74115_3353]

48. Cadmium (Cd+2) transport via diffusion (extracellular to periplasm)
   Cadmium [extracellular space] ⇌ Cadmium [periplasm]
   Genes: phoE [ECH74115_0286] or ompF [ECH74115_1090] or ompC [ECH74115_3353]

49. Beta-alanine transport via diffusion (extracellular to periplasm)
   Beta-Alanine [extracellular space] ⇌ Beta-Alanine [periplasm]
   Genes: phoE [ECH74115_0286] or ompF [ECH74115_1090] or ompC [ECH74115_3353]

50. L-Cysteinylglycine transport via diffusion (extracellular to periplasm)
   Cys Gly [extracellular space] ⇌ Cys Gly [periplasm]
   Genes: phoE [ECH74115_0286] or ompF [ECH74115_1090] or ompC [ECH74115_3353]

51. CMP transport via diffusion (extracellular to periplasm)
   CMP [extracellular space] ⇌ CMP [periplasm]
   Genes: phoE [ECH74115_0286] or ompF [ECH74115_1090] or ompC [ECH74115_3353]

52. Choline transport via diffusion (extracellular to periplasm)
   Choline [extracellular space] ⇌ Choline [periplasm]
   Genes: phoE [ECH74115_0286] or ompF [ECH74115_1090] or ompC [ECH74115_3353]

53. Biotin transport via diffusion (extracellular to periplasm)
   Biotin [extracellular space] ⇌ Biotin [periplasm]
   Genes: ompC [ECH74115_3353] or phoE [ECH74115_0286] or ompF [ECH74115_1090]

54. Butanesulfonate transport via diffusion (extracellular to periplasm)
   Butanesulfonate [extracellular space] ⇌ Butanesulfonate [periplasm]
   Genes: phoE [ECH74115_0286] or ompF [ECH74115_1090] or ompC [ECH74115_3353]

55. Butyrate transport via diffusion (extracellular to periplasm)
   Butyrate (n-C4:0) [extracellular space] ⇌ Butyrate (n-C4:0) [periplasm]
   Genes: phoE [ECH74115_0286] or ompF [ECH74115_1090] or ompC [ECH74115_3353]

56. Chitobiose transport via diffusion (extracellular to periplasm)
   N,N'-diacetylchitobiose [extracellular space] ⇌ N,N'-diacetylchitobiose [periplasm]
   Genes: ompC [ECH74115_3353] or ompF [ECH74115_1090] or phoE [ECH74115_0286]

57. Chloramphenicol transport via diffusion (extracellular to periplasm)
   Chloramphenicol [extracellular space] ⇌ Chloramphenicol [periplasm]
   Genes: ompC [ECH74115_3353] or ompF [ECH74115_1090] or phoE [ECH74115_0286]

58. Calcium (Ca+2) transport via diffusion (extracellular to periplasm), EC 3.6.3.8
   Calcium [extracellular space] ⇌ Calcium [periplasm]
   Genes: phoE [ECH74115_0286] or ompF [ECH74115_1090] or ompC [ECH74115_3353]

59. Citrate transport via diffusion (extracellular to periplasm)
   Citrate [extracellular space] ⇌ Citrate [periplasm]
   Genes: phoE [ECH74115_0286] or ompF [ECH74115_1090] or ompC [ECH74115_3353]

60. CO2 transport via diffusion (extracellular to periplasm)
   CO2 [extracellular space] ⇌ CO2 [periplasm]
   Genes: phoE [ECH74115_0286] or ompF [ECH74115_1090] or ompC [ECH74115_3353]

61. Copper (Cu+2) transport via diffusion (extracellular to periplasm)
   Copper [extracellular space] ⇌ Copper [periplasm]
   Genes: ompC [ECH74115_3353] or phoE [ECH74115_0286] or ompF [ECH74115_1090]

62. Copper (Cu+1) transport via diffusion (extracellular to periplasm)
   Cu+ [extracellular space] ⇌ Cu+ [periplasm]
   Genes: phoE [ECH74115_0286] or ompF [ECH74115_1090] or ompC [ECH74115_3353]

63. 1,5-Diaminopentane transport via diffusion (extracellular to periplasm)
   1,5-Diaminopentane [extracellular space] ⇌ 1,5-Diaminopentane [periplasm]
   Genes: phoE [ECH74115_0286] or ompF [ECH74115_1090] or ompC [ECH74115_3353]

64. Cyanide transport via diffusion (extracellular to periplasm)
   Hydrogen cyanide [extracellular space] ⇌ Hydrogen cyanide [periplasm]
   Genes: phoE [ECH74115_0286] or ompF [ECH74115_1090] or ompC [ECH74115_3353]

65. Cyanate transport via diffusion (extracellular to periplasm)
   Cyanate [extracellular space] ⇌ Cyanate [periplasm]
   Genes: phoE [ECH74115_0286] or ompF [ECH74115_1090] or ompC [ECH74115_3353]

66. D-cysteine transport via diffusion (extracellular to periplasm)
   D-Cysteine [extracellular space] ⇌ D-Cysteine [periplasm]
   Genes: phoE [ECH74115_0286] or ompF [ECH74115_1090] or ompC [ECH74115_3353]

67. Cobalt (Co+2) transport via diffusion (extracellular to periplasm)
   Co2+ [extracellular space] ⇌ Co2+ [periplasm]
   Genes: phoE [ECH74115_0286] or ompF [ECH74115_1090] or ompC [ECH74115_3353]

68. Decanoate transport via diffusion (extracellular to periplasm)
   Decanoate (n-C10:0) [extracellular space] ⇌ Decanoate (n-C10:0) [periplasm]
   Genes: phoE [ECH74115_0286] or ompF [ECH74115_1090] or ompC [ECH74115_3353]

69. DCMP transport via diffusion (extracellular to periplasm)
   DCMP [extracellular space] ⇌ DCMP [periplasm]
   Genes: phoE [ECH74115_0286] or ompF [ECH74115_1090] or ompC [ECH74115_3353]

70. L-cysteine transport via diffusion (extracellular to periplasm)
   L-Cysteine [extracellular space] ⇌ L-Cysteine [periplasm]
   Genes: phoE [ECH74115_0286] or ompF [ECH74115_1090] or ompC [ECH74115_3353]

71. 2-dehydro-3-deoxy-D-gluconate transport via diffusion (extracellular to periplasm)
   2-Dehydro-3-deoxy-D-gluconate [extracellular space] ⇌ 2-Dehydro-3-deoxy-D-gluconate [periplasm]
   Genes: ompF [ECH74115_1090] or ompC [ECH74115_3353] or phoE [ECH74115_0286]

72. Cytidine transport via diffusion (extracellular to periplasm)
   Cytidine [extracellular space] ⇌ Cytidine [periplasm]
   Genes: phoE [ECH74115_0286] or ompF [ECH74115_1090] or ompC [ECH74115_3353]

73. D-lactate transport via diffusion (extracellular to periplasm)
   D-Lactate [extracellular space] ⇌ D-Lactate [periplasm]
   Genes: phoE [ECH74115_0286] or ompF [ECH74115_1090] or ompC [ECH74115_3353]

74. DGMP transport via diffusion (extracellular to periplasm)
   DGMP [extracellular space] ⇌ DGMP [periplasm]
   Genes: phoE [ECH74115_0286] or ompF [ECH74115_1090] or ompC [ECH74115_3353]

75. Deoxyguanosine transport via diffusion (extracellular to periplasm)
   Deoxyguanosine [extracellular space] ⇌ Deoxyguanosine [periplasm]
   Genes: phoE [ECH74115_0286] or ompF [ECH74115_1090] or ompC [ECH74115_3353]

76. Dihydroxyacetone transport via diffusion (extracellular to periplasm)
   Dihydroxyacetone [extracellular space] ⇌ Dihydroxyacetone [periplasm]
   Genes: phoE [ECH74115_0286] or ompF [ECH74115_1090] or ompC [ECH74115_3353]

77. D-Alanine transport via diffusion (extracellular to periplasm)
   D-Alanine [extracellular space] ⇌ D-Alanine [periplasm]
   Genes: phoE [ECH74115_0286] or ompF [ECH74115_1090] or ompC [ECH74115_3353]

78. DAMP transport via diffusion (extracellular to periplasm)
   DAMP [extracellular space] ⇌ DAMP [periplasm]
   Genes: phoE [ECH74115_0286] or ompF [ECH74115_1090] or ompC [ECH74115_3353]

79. DIMP transport via diffusion (extracellular to periplasm)
   DIMP C10H12N4O7P [extracellular space] ⇌ DIMP C10H12N4O7P [periplasm]
   Genes: phoE [ECH74115_0286] or ompF [ECH74115_1090] or ompC [ECH74115_3353]

80. Deoxyinosine transport via diffusion (extracellular to periplasm)
   Deoxyinosine [extracellular space] ⇌ Deoxyinosine [periplasm]
   Genes: phoE [ECH74115_0286] or ompF [ECH74115_1090] or ompC [ECH74115_3353]

81. Dimethyl sulfoxide transport via diffusion (extracellular to periplasm)
   Dimethyl sulfoxide [extracellular space] ⇌ Dimethyl sulfoxide [periplasm]
   Genes: phoE [ECH74115_0286] or ompF [ECH74115_1090] or ompC [ECH74115_3353]

82. Dimethyl sulfide transport via diffusion (extracellular to periplasm)
   Dimethyl sulfide [extracellular space] ⇌ Dimethyl sulfide [periplasm]
   Genes: phoE [ECH74115_0286] or ompF [ECH74115_1090] or ompC [ECH74115_3353]

83. Dopamine transport via diffusion (extracellular to periplasm)
   Dopamine [extracellular space] ⇌ Dopamine [periplasm]
   Genes: phoE [ECH74115_0286] or ompF [ECH74115_1090] or ompC [ECH74115_3353]

84. Doxorubicin transport via diffusion (extracellular to periplasm)
   Doxorubicin [extracellular space] ⇌ Doxorubicin [periplasm]
   Genes: ompC [ECH74115_3353] or ompF [ECH74115_1090] or phoE [ECH74115_0286]

85. D-serine transport via diffusion (extracellular to periplasm)
   D-Serine [extracellular space] ⇌ D-Serine [periplasm]
   Genes: phoE [ECH74115_0286] or ompF [ECH74115_1090] or ompC [ECH74115_3353]

86. DTMP transport via diffusion (extracellular to periplasm)
   DTMP [extracellular space] ⇌ DTMP [periplasm]
   Genes: phoE [ECH74115_0286] or ompF [ECH74115_1090] or ompC [ECH74115_3353]

87. DUMP transport via diffusion (extracellular to periplasm)
   DUMP [extracellular space] ⇌ DUMP [periplasm]
   Genes: phoE [ECH74115_0286] or ompF [ECH74115_1090] or ompC [ECH74115_3353]

88. Ethanolamine transport via diffusion (extracellular)
   Ethanolamine [extracellular space] ⇌ Ethanolamine [periplasm]
   Genes: phoE [ECH74115_0286] or ompF [ECH74115_1090] or ompC [ECH74115_3353]

89. Ethanesulfonate transport via diffusion (extracellular to periplasm)
   Ethanesulfonate [extracellular space] ⇌ Ethanesulfonate [periplasm]
   Genes: phoE [ECH74115_0286] or ompF [ECH74115_1090] or ompC [ECH74115_3353]

90. Ethanol transport via diffusion (extracellular to periplasm)
   Ethanol [extracellular space] ⇌ Ethanol [periplasm]
   Genes: phoE [ECH74115_0286] or ompF [ECH74115_1090] or ompC [ECH74115_3353]

91. Fructose 6-phosphate transport via diffusion (extracellular to periplasm)
   D-Fructose 6-phosphate [extracellular space] ⇌ D-Fructose 6-phosphate [periplasm]
   Genes: phoE [ECH74115_0286] or ompF [ECH74115_1090] or ompC [ECH74115_3353]

92. Iron (III) transport via diffusion (extracellular to periplasm)
   Iron (Fe3+) [extracellular space] ⇌ Iron (Fe3+) [periplasm]
   Genes: phoE [ECH74115_0286] or ompF [ECH74115_1090] or ompC [ECH74115_3353]

93. Formaldehyde transport via diffusion (extracellular to periplasm)
   Formaldehyde [extracellular space] ⇌ Formaldehyde [periplasm]
   Genes: phoE [ECH74115_0286] or ompF [ECH74115_1090] or ompC [ECH74115_3353]

94. D-carnitine transport via diffusion (extracellular to periplasm)
   D-Carnitine [extracellular space] ⇌ D-Carnitine [periplasm]
   Genes: ompC [ECH74115_3353] or ompF [ECH74115_1090] or phoE [ECH74115_0286]

95. Iron (II) transport via diffusion (extracellular to periplasm)
   Fe2+ [extracellular space] ⇌ Fe2+ [periplasm]
   Genes: phoE [ECH74115_0286] or ompF [ECH74115_1090] or ompC [ECH74115_3353]

96. Formate transport via diffusion (extracellular to periplasm)
   Formate [extracellular space] ⇌ Formate [periplasm]
   Genes: phoE [ECH74115_0286] or ompF [ECH74115_1090] or ompC [ECH74115_3353]

97. D-fructuronate transport via diffusion (extracellular)
   D-Fructuronate [extracellular space] ⇌ D-Fructuronate [periplasm]
   Genes: phoE [ECH74115_0286] or ompF [ECH74115_1090] or ompC [ECH74115_3353]

98. D-fructose transport via diffusion (extracellular to periplasm)
   D-Fructose [extracellular space] ⇌ D-Fructose [periplasm]
   Genes: phoE [ECH74115_0286] or ompF [ECH74115_1090] or ompC [ECH74115_3353]

99. L-fucose transport via diffusion (extracellular to periplasm)
   L-Fucose [extracellular space] ⇌ L-Fucose [periplasm]
   Genes: phoE [ECH74115_0286] or ompF [ECH74115_1090] or ompC [ECH74115_3353]

100. Fructoselysine transporter via diffusion (extracellular)
   Fructoselysine [extracellular space] ⇌ Fructoselysine [periplasm]
   Genes: phoE [ECH74115_0286] or ompF [ECH74115_1090] or ompC [ECH74115_3353]

101. Fumarate transport via diffusion (extracellular to periplasm)
   Fumarate [extracellular space] ⇌ Fumarate [periplasm]
   Genes: phoE [ECH74115_0286] or ompF [ECH74115_1090] or ompC [ECH74115_3353]

102. Fusidic acid transport via diffusion (extracellular to periplasm)
   Fusidic acid [extracellular space] ⇌ Fusidic acid [periplasm]
   Genes: ompC [ECH74115_3353] or ompF [ECH74115_1090] or phoE [ECH74115_0286]

103. L-carnitine transport via diffusion (extracellular to periplasm)
   L-Carnitine [extracellular space] ⇌ L-Carnitine [periplasm]
   Genes: phoE [ECH74115_0286] or ompF [ECH74115_1090] or ompC [ECH74115_3353]

104. Glucose 6-phosphate transport via diffusion (extracellular to periplasm)
   D-Glucose 6-phosphate [extracellular space] ⇌ D-Glucose 6-phosphate [periplasm]
   Genes: phoE [ECH74115_0286] or ompF [ECH74115_1090] or ompC [ECH74115_3353]

105. D-galactose 1-phosphate transport via diffusion (extracellular to periplasm)
   Alpha-D-Galactose 1-phosphate [extracellular space] ⇌ Alpha-D-Galactose 1-phosphate [periplasm]
   Genes: phoE [ECH74115_0286] or ompF [ECH74115_1090] or ompC [ECH74115_3353]

106. D-glucose 1-phosphate transport via diffusion
   D-Glucose 1-phosphate [extracellular space] ⇌ D-Glucose 1-phosphate [periplasm]
   Genes: phoE [ECH74115_0286] or ompF [ECH74115_1090] or ompC [ECH74115_3353]

107. Beta D-galactose transport via diffusion (extracellular to periplasm)
   Beta D-Galactose [extracellular space] ⇌ Beta D-Galactose [periplasm]
   Genes: phoE [ECH74115_0286] or ompF [ECH74115_1090] or ompC [ECH74115_3353]

108. L-galactonate transport via diffusion (extracellular to periplasm)
   L-Galactonate [extracellular space] ⇌ L-Galactonate [periplasm]
   Genes: ompC [ECH74115_3353] or ompF [ECH74115_1090] or phoE [ECH74115_0286]

109. D-galactonate transport via diffusion (extracellular to periplasm)
   D-Galactonate [extracellular space] ⇌ D-Galactonate [periplasm]
   Genes: phoE [ECH74115_0286] or ompF [ECH74115_1090] or ompC [ECH74115_3353]

110. D-galactarte transport via diffusion (extracellular to periplasm)
   D-Galactarate [extracellular space] ⇌ D-Galactarate [periplasm]
   Genes: phoE [ECH74115_0286] or ompF [ECH74115_1090] or ompC [ECH74115_3353]

111. Galactitol transport via diffusion (extracellular to periplasm)
   Galactitol [extracellular space] ⇌ Galactitol [periplasm]
   Genes: phoE [ECH74115_0286] or ompF [ECH74115_1090] or ompC [ECH74115_3353]

112. Glycero-3-phosphocholine transport via diffusion (extracellular to periplasm)
   Sn-Glycero-3-phosphocholine [extracellular space] ⇌ Sn-Glycero-3-phosphocholine [periplasm]
   Genes: phoE [ECH74115_0286] or ompF [ECH74115_1090] or ompC [ECH74115_3353]

113. D-galacturonate transport via diffusion (extracellular to periplasm)
   D-Galacturonate [extracellular space] ⇌ D-Galacturonate [periplasm]
   Genes: phoE [ECH74115_0286] or ompF [ECH74115_1090] or ompC [ECH74115_3353]

114. Cytosine transport via diffusion (extracellular to periplasm)
   Cytosine [extracellular space] ⇌ Cytosine [periplasm]
   Genes: phoE [ECH74115_0286] or ompF [ECH74115_1090] or ompC [ECH74115_3353]

115. Glycero-3-phosphoethanolamine transport via diffusion (extracellular to periplasm)
   Sn-Glycero-3-phosphoethanolamine [extracellular space] ⇌ Sn-Glycero-3-phosphoethanolamine [periplasm]
   Genes: ompF [ECH74115_1090] or ompC [ECH74115_3353] or phoE [ECH74115_0286]

116. Glycerophoglycerol transport via diffusion (extracellular to periplasm)
   Glycerophosphoglycerol [extracellular space] ⇌ Glycerophosphoglycerol [periplasm]
   Genes: phoE [ECH74115_0286] or ompF [ECH74115_1090] or ompC [ECH74115_3353]

117. D-galactose transport via diffusion (extracellular to periplasm)
   D-Galactose [extracellular space] ⇌ D-Galactose [periplasm]
   Genes: phoE [ECH74115_0286] or ompF [ECH74115_1090] or ompC [ECH74115_3353]

118. D-glucosamine 6-phosphate transport via diffusion (extracellular to periplasm)
   D-Glucosamine 6-phosphate [extracellular space] ⇌ D-Glucosamine 6-phosphate [periplasm]
   Genes: phoE [ECH74115_0286] or ompF [ECH74115_1090] or ompC [ECH74115_3353]

119. D-glucosamine transport via diffusion (extracellular to periplasm)
   D-Glucosamine [extracellular space] ⇌ D-Glucosamine [periplasm]
   Genes: phoE [ECH74115_0286] or ompF [ECH74115_1090] or ompC [ECH74115_3353]

120. Glycero-3-phospho-1-inositol transport via diffusion (extracellular to periplasm)
   Sn-Glycero-3-phospho-1-inositol [extracellular space] ⇌ Sn-Glycero-3-phospho-1-inositol [periplasm]
   Genes: phoE [ECH74115_0286] or ompF [ECH74115_1090] or ompC [ECH74115_3353]

121. Glycerophosphserine transport via diffusion (extracellular to periplasm)
   Glycerophosphoserine [extracellular space] ⇌ Glycerophosphoserine [periplasm]
   Genes: phoE [ECH74115_0286] or ompF [ECH74115_1090] or ompC [ECH74115_3353]

122. Gamma-butyrobetaine transport via diffusion (extracellular to periplasm)
   Gamma-butyrobetaine [extracellular space] ⇌ Gamma-butyrobetaine [periplasm]
   Genes: phoE [ECH74115_0286] or ompF [ECH74115_1090] or ompC [ECH74115_3353]

123. GDP transport via diffusion (extracellular to periplasm)
   GDP [extracellular space] ⇌ GDP [periplasm]
   Genes: ompC [ECH74115_3353] or ompF [ECH74115_1090] or phoE [ECH74115_0286]

124. D-gluconate transport via diffusion (extracellular to periplasm)
   D-Gluconate [extracellular space] ⇌ D-Gluconate [periplasm]
   Genes: phoE [ECH74115_0286] or ompF [ECH74115_1090] or ompC [ECH74115_3353]

125. D-glucarate transport via diffusion (extracellular to periplasm)
   D-Glucarate [extracellular space] ⇌ D-Glucarate [periplasm]
   Genes: phoE [ECH74115_0286] or ompF [ECH74115_1090] or ompC [ECH74115_3353]

126. D-glucuronate 1-phosphate transport via diffusion (extracellular to periplasm)
   D-Glucuronate 1-phosphate [extracellular space] ⇌ D-Glucuronate 1-phosphate [periplasm]
   Genes: phoE [ECH74115_0286] or ompF [ECH74115_1090] or ompC [ECH74115_3353]

127. D-glucuronat transport via diffusion (extracellular to periplasm)
   D-Glucuronate [extracellular space] ⇌ D-Glucuronate [periplasm]
   Genes: phoE [ECH74115_0286] or ompF [ECH74115_1090] or ompC [ECH74115_3353]

128. Glucose transport via diffusion (extracellular to periplasm)
   D-Glucose [extracellular space] ⇌ D-Glucose [periplasm]
   Genes: phoE [ECH74115_0286] or ompF [ECH74115_1090] or ompC [ECH74115_3353]

129. Glycerol-3-phosphate transport via diffusion (extracellular to periplasm)
   Glycerol 3-phosphate [extracellular space] ⇌ Glycerol 3-phosphate [periplasm]
   Genes: phoE [ECH74115_0286] or ompF [ECH74115_1090] or ompC [ECH74115_3353]

130. D-glycerate transport via diffusion (extracellular to periplasm)
   (R)-Glycerate [extracellular space] ⇌ (R)-Glycerate [periplasm]
   Genes: phoE [ECH74115_0286] or ompF [ECH74115_1090] or ompC [ECH74115_3353]

131. L-glutamine transport via diffusion (extracellular to periplasm)
   L-Glutamine [extracellular space] ⇌ L-Glutamine [periplasm]
   Genes: phoE [ECH74115_0286] or ompF [ECH74115_1090] or ompC [ECH74115_3353]

132. Glycolate transport via diffusion (extracellular to periplasm)
   Glycolate [extracellular space] ⇌ Glycolate [periplasm]
   Genes: phoE [ECH74115_0286] or ompF [ECH74115_1090] or ompC [ECH74115_3353]

133. Glycerol transport via diffusion (extracellular to periplasm)
   Glycerol [extracellular space] ⇌ Glycerol [periplasm]
   Genes: phoE [ECH74115_0286] or ompF [ECH74115_1090] or ompC [ECH74115_3353]

134. Glycine transport via diffusion (extracellular to periplasm)
   Glycine [extracellular space] ⇌ Glycine [periplasm]
   Genes: phoE [ECH74115_0286] or ompF [ECH74115_1090] or ompC [ECH74115_3353]

Subsystem: Transport, Outer Membrane Porin